Schematic of the combined EDEMP pathway in Pseudomonas putida
From General to Specific: Can Pseudomonas Primary Metabolism be Exploited for Narrow-Spectrum Antibiotics?. Justin A. Shapiro, et al. Chembiochem. 2019 Jan 2;20(1):34-39. PMC6440199, F2

Schematic of the combined EDEMP pathway in Pseudomonas putida. Enzymes from the pentose phosphate pathway (Zwf, Pgi), Entner-Doudoroff pathway (Edd, Eda), and gluconeogenic Embden-Meyerhof-Parnas pathway (Fba, Tpi, Fbp, and Pgi) act in concert to create a loop that recycles triose phosphates and generates an excess of NADPH reducing equivalents. TCA = Tricarboxylic Acid Cycle
